Published model iCB925: Fatty acid synthesis
Organism: an organism that the file does not name
1 reaction and 2 genes.
The model file names no subsystems; reactions are grouped by the subsystem or pathway that their identifiers have in BiGG, VMH, KEGG or MetaCyc, so a group may be only a fragment of its pathway.

- 3hmbcoa <-> 2mb2coa + h2o in the cytoplasm. ECOAH9, encoded by Cbei_2230 or Cbei_2231.

Genes: Cbei_2230, Cbei_2231